HTCS_Pga - Bacteroidaceae
Bacteroidaceae, RegPrecise 3

Biological process: Pectic galactan utilization
Effector: Pectic galactan
Regulator family: [Other]
Regulator type: Transcription factor
Regulation mode: activator
Genomes: Bacteroides thetaiotaomicron VPI-5482 (6 genes); Bacteroides ovatus ATCC 8483 (1 genes); Bacteroides cellulosilyticus DSM 14838 (6 genes)
Most common sites: TTCGTCCTATTTTT-(7)-TATGTCCAATCTGT, CATGTCCTTTTTGT-(7)-TATGTCCGATATCT

Regulated gene orthologs, most conserved first:
- ganC (Predicted endo-1,4-beta-galactosidase (EC 3.2.1.89)): 3 of 3 genomes (BT4672, BACOVA_05493, BACCELL_05455)
- susC_Pga (TonB-dependent outer membrane transporter of pectic galactan oligomers): 2 of 3 genomes (BT4671, BACCELL_05454)
- susD_Pga (Outer membrane polysaccharide binding protein for pectic galactan oligomers): 2 of 3 genomes (BT4670, BACCELL_05453)
- BT4669 (Conserved hypothetical protein, secreted, putatively involved in pectic galactan utilization): 2 of 3 genomes (BT4669, BACCELL_05452)
- ganB (Pectic galactan endo-1,4-beta-galactosidase (EC 3.2.1.89)): 2 of 3 genomes (BT4668, BACCELL_05451)
- bgaA (Putative beta-galactosidase): 2 of 3 genomes (BT4667, BACCELL_05450)
